Regulon: RAS2 regulon
Species: Candida albicans SC5314
Database: YEASTRACT+
Systematic name: C3_04480C_A
Product: Ras2p
Targets: 1060 genes: 0 with DNA binding evidence, 1060 with expression evidence, 0 with both
Sign: positive means that the factor raises the gene's expression

RNA-seq analysis - WT vs TF Deletion (indirect evidence; Chow 2019, PMID 31053593). Strain PC538. Condition: Grown in YEP-Gal (2% agar) solid medium for 24 h. Transcription factor gene deletion. Genes negatively regulated (494):
AAP1, ABP1, ACB1, ACF2, ACP1, ADE13, ADE17, ADE2, ADE6, ADH4, ADH5, ADP1, VIP1, AHP1, ALG1, ALG2, ALK2, ALO1, ALT1, AMS1, ANB1, APE3, APG7, APR1, AQY1,
ARC19, ARC40, ARO10, ARO4, ARP9, ATF1, AXL1, BAT22, BCR1, BCY1, BMH1, BNA4, BOI2, BRG1, BUB3, BUD5, HOT1, C1_02240W_A, C1_02960C_A, C1_03360W_A, C1_03370W_A, SIP3, C1_03600W_A, C1_03620C_A, C1_04180W_A,
C1_05720W_A, RSC9, C1_06860W_A, C1_07340W_A, SFH1, C1_10730W_A, C1_10920W_A, C1_11770C_A, C1_11930W_A, C2_00230W_A, C2_00410C_A, C2_00740C_A, RSC4, C2_01490C_A, C2_02090W_A, ZRC1, C2_02630W_A, C2_03360W_A, OSH4, C2_05850C_A, C2_05860C_A, C2_06430C_A, C2_08380C_A, C2_09480W_A, C2_09710C_A,
C2_10200W_A, C2_10320C_A, C2_10670W_A, ORC2, C3_00340W_A, C3_00390W_A, C3_00680C_A, C3_00830C_A, PET111, C3_03150W_A, C3_05150W_A, C3_05940C_A, C3_06040W_A, C3_06970W_A, C3_07100C_A, C3_07110W_A, PRP19, HIR3, C4_00410W_A, C4_00590C_A, C4_01300W_A, C4_01660W_A, C4_01760W_A, C4_03560W_A, C4_04270W_A,
C4_04720W_A, C4_04800W_A, C4_04870C_A, C4_06230C_A, C4_06810C_A, C5_00790C_A, C5_01590W_A, C5_01870W_A, INP54, DOP1, C5_03550W_A, C5_04940W_A, C5_05350W_A, C6_00430C_A, C6_01380C_A, C6_01920C_A, C6_03600C_A, C7_00780W_A, C7_00810W_A, C7_03800W_A, C7_03840W_A, C7_04260W_A, CAS4, CCC1, CCN1,
CCR4, CCT7, CDC11, CDC19, CDC21, CDC3, CDC45, CDC5, CDC53, CDC55, CDC60, CDC68, CDR11, CEX1, CHC1, CLB2, CLB4, CMK1, CNT, COF1, COG4, COQ6, CRM1, CR_00230W_A, CR_01490C_A,
CR_01720W_A, BIO3, CR_03130W_A, CR_03520C_A, SEC63, CR_04300W_A, CR_04450C_A, CR_04560C_A, CR_04610C_A, CR_05900W_A, SPC97, ORC5, CR_08350W_A, CR_08590W_A, CR_08900C_A, CR_09350C_A, CR_10230W_A, CR_10290C_A, CSH1, CSI2, CST20, CTA7, CTP1, CWC22, CYM1,
CYP1, DAL1, DAL7, DAM1, DAP1, DCK1, DEF1, DFG5, DOA1, DOT1, DPP1, DSE1, DUT1, EAP1, ECM17, EDC3, EFB1, ENG1, ERF1, ERG1, ERG11, ERG24, ERG25, ERG27, ERG28,
ERG3, ERG5, ERG6, ESP1, EXG2, FAB1, FAS1, FAS2, FGR32, FHL1, FMP45, FOL1, FRS2, GAD1, GAL1, GAL10, GAL7, GCD1, GCN2, GCN5, GCS1, GCV1, GCY1, GDA1, GDB1,
GDI1, GDT1, GIT1, GLE1, GLE2, GLO3, GLT1, GPD1, GPH1, GPI13, GRE3, GSP1, GSY1, GTT1, GVP36, GYP1, GYP8, HCM1, HCR1, HEM13, HEM14, HEM15, HFL1, HGH1, HHF1,
HHO1, HHT1, HHT2, HMG1, HMI1, HMO1, HOG1, HOS3, HSL1, HST3, HTA1, HTA2, HTA3, HTB1, HXK1, HXT5, HYR1, INP51, IPP1, IRE1, IRR1, IST2, KAP120, KAR9, KEM1,
KEX2, KIP1, KIP3, KSR1, LAG1, LMO1, LRG1, LSP1, LYS21, MCD1, MSC7, MDL1, MDS3, MED16, MET18, MET3, MET6, MIT1, MNL1, MNN1, MNN4, MNT1, MNT4, MOB1, MPS1,
MRR1, MSH3, MSN4, MSS4, MTR10, MXR1, MYO5, NAB3, NCE102, NCP1, NHP6A, NIP1, NRG2, NRM1, NUP188, OCH1, OLE1, OPI3, OPT1, ORM1, OSH3, OST1, PBP2, PCL1, PCL2,
PDC11, PDR6, PDS5, PEX6, PGA1, PGM2, PHO112, PHO89, PHR1, PIF1, PIL1, PIN4, PIR1, PKC1, PKH3, PLB2, PMI1, PMR1, POL1, POL2, POL30, PPE1, PPZ1, PRD1, PRP8,
PRT1, PSA2, PST2, PTK2, RAD3, RAD52, RAM2, RAP1, RAS1, RBK1, RCE1, RDH54, RET2, RFA2, RFC1, RHR2, RIA1, RIM13, RIM20, RLI1, RME1, RNR1, RNR21, RNR3, ROB1,
ROD1, ROM2, ROT2, RPL12, RPL15A, RPL18, RPL21A, RPL3, RPL30, RPL5, RPL8B, RPP1A, RPP2B, RPS15, RPS16A, RPS20, RPS21, RPS5, RSP5, RTT109, SAC3, SAL6, SAM37, SAP9, SBP1,
SCH9, SCW11, SDS22, SDS24, SEC12, SEC18, SEC21, SEC22, SEC24, SEC26, SEC27, SEC34, SEC7, SEC8, SEN1, SER1, SER33, SET2, SET6, SFP1, SHM2, SIN3, SIR2, SIZ1, SKI8,
SKN1, SMC1, SNF2, SNO1, SNZ1, SOL3, SPA2, SPC98, SPE3, SPR1, SPR3, SPT14, SPT23, SRO77, SSA2, SSD1, SSK1, SSN6, SSY5, STB5, STE23, SUB2, SWD2, SWE1, SWI1,
SWI6, TAL1, TBF1, TFS1, THI4, TOM7, TOS4, TPS1, TPS2, TPS3, TRA1, TSA1, TUB1, TUB2, TUB4, TUP1, TUS1, UBA1, UGP1, UME6, UPC2, UTP21, UTP22, VAN1, VAS1,
VID27, VMA2, VMA5, VPS11, VPS35, VPS36, VPS53, VPS8, WHI3, WSC4, XOG1, XYL2, YBP1, YCF1, YCS4, YIM1, YMX6, YOX1, YVH1

RNA-seq analysis - WT vs TF Deletion (indirect evidence; Chow 2019, PMID 31053593). Strain PC538. Condition: Grown in YEP-Gal (2% agar) solid medium for 24 h. Transcription factor gene deletion. Genes positively regulated (566):
ABP140, ACH1, ACO1, ACS1, ACS2, ADH2, ADH3, ADR1, AFG1, AGP2, AGP3, ALG7, ARC18, ARG1, ARG3, ARG4, ARG8, ARL3, ARO3, ARO9, ARP8, ASN1, ASR1, ATO2, ATP1,
ATP14, ATP16, ATP17, ATP18, ATP19, ATP2, ATP20, ATP3, ATP4, ATP5, ATP7, ATX1, AUR1, AUT7, AVT4, BAS1, BAT21, BEM1, BEM2, BET4, BIG1, BRF1, BUD20, BUD23, C1_00860W_A,
C1_01130W_A, C1_01160C_A, C1_01860W_A, C1_02160W_A, C1_02270C_A, C1_02380C_A, C1_02500W_A, C1_03280W_A, C1_03440C_A, C1_03870C_A, C1_03920C_A, RPN13, C1_04370C_A, C1_05270C_A, C1_05370C_A, C1_05830W_A, C1_08470W_A, C1_09390W_A, C1_09620C_A, C1_09840C_A, C1_09980C_A, C1_10080W_A, C1_10120C_A, C1_10470W_A, C1_11110C_A,
C1_11140W_A, C1_11510C_A, C1_11880W_A, C1_12630C_A, C1_12640W_A, C1_13690C_A, SMF13, APL1, C1_14090W_A, C2_00190C_A, C2_00280C_A, C2_00290W_A, C2_00600C_A, C2_00630C_A, C2_00700W_A, C2_01740C_A, C2_01820C_A, ZRT3, C2_02270C_A, C2_02500W_A, C2_03560C_A, C2_03950W_A, C2_04570W_A, C2_05530C_A, YHC1,
HSH49, ZTA1, C2_08420W_A, C2_08540C_A, C2_09550C_A, C2_10810W_A, C3_00170C_A, C3_00620C_A, C3_01150C_A, C3_02030W_A, C3_02040C_A, C3_02350W_A, C3_02770C_A, C3_03110W_A, C3_03680W_A, C3_04150W_A, C3_04260W_A, C3_04540C_A, C3_04740C_A, C3_05850W_A, HAL3, C3_06050C_A, C3_06110C_A, C3_06240C_A, C3_06560W_A,
C3_07390C_A, C3_07630C_A, RAD4, C3_07850W_A, C4_00330C_A, C4_00660W_A, ATG11, SLX4, C4_02820W_A, C4_02860W_A, C4_03040W_A, C4_04360W_A, C4_04650W_A, C4_04820C_A, C4_06680C_A, C4_06690C_A, SEM1, C5_00280C_A, C5_00400C_A, C5_00820W_A, C5_00920W_A, C5_01020C_A, C5_01070C_A, C5_01420W_A, C5_01980C_A,
C5_02740W_A, C5_02830W_A, C5_03290C_A, C5_04640C_A, C5_04720C_A, C5_04770W_A, COR1, C5_05250C_A, C6_00640C_A, C6_01370W_A, PMP1, C6_01980C_A, C6_02650C_A, C6_04250W_A, C7_00060C_A, C7_00120W_A, KEX1, C7_01020C_A, C7_01210C_A, C7_03590C_A, CAF16, CAG1, CAN1, CAR1, CAR2,
CAT2, CCP1, CDC34, CDC37, CEK2, CEM1, CFL2, CHA1, CHS4, CHS6, CIT1, CLG1, CLN3, CMK2, COX13, COX15, COX17, COX19, COX4, COX5, COX6, COX7, COX8, COX9, CPA1,
CPA2, CPR6, CRC1, CRP1, CR_00310C_A, CR_00490W_A, VHR1, CAB3, CR_01350C_A, CR_01420W_A, CR_01790C_A, DOM34, VHT1, CR_03640C_A, CR_04020C_A, CR_04140W_A, CR_04580W_A, CR_05440W_A, CR_05480W_A, CR_06040W_A, CR_06090W_A, CR_06970C_A, CR_08170C_A, CR_08550W_A, CR_10460W_A,
CR_10600C_A, CR_10610C_A, CSE4, CTA1, CTA8, CTN1, CTN3, CTR1, CUP2, CYB2, CYC1, CYT1, CZF1, DDR48, DED1, DIP5, DJP1, DLD1, DLD2, DOT5, DOT6, DPB4, DRE2, DUG3, EAF3,
EAF6, ECM15, ECM33, EHD3, EHT1, ELC1, ELF1, ENO1, EPL1, ERG4, ERO1, ERP5, ERV1, ESA1, ESS1, EST3, ETR1, FAA2, FBP1, FCA1, FDH1, FLC1, FLU1, FMO1, FOX2,
FRE7, FRP3, FUM12, FUN31, FYV5, FZO1, GAT1, GCN4, GDH2, GIR2, GLG2, GLN1, GLO1, GND1, GPX1, GRX1, GUT1, GUT2, GYP7, HAC1, HAL22, HAP3, HAP5, HGT10, HGT12,
HGT4, HGT6, HGT7, HGT8, HIS4, HIT1, HPA2, HRT1, HSK3, HSP104, HSP30, HSP60, HSP70, HSP78, HST1, HST6, HXK2, IAH1, ICL1, IDH1, IDH2, IDP1, IDP2, IFE1, IFE2,
ILV3, IMG2, IMP1, INO4, IPT1, IRA2, ISU1, ISY1, JEN1, KAR2, KEL1, KGD1, KGD2, KRE1, KRE9, KTI11, LCB4, LEA1, LIP5, LPD1, LSC1, LSC2, LTP1, LYP1, LYS5,
LYS9, MAD2, MAL31, MBF1, MDG1, MDH1, MDJ1, MDL2, MDM34, MED21, MED22, MEF2, MEP1, MEP2, MET13, MET4, MFA1, MIA40, MIH1, MIR1, MLS1, MOH1, MP65, C5_01700W_A, MRP2,
MRP8, MRPL33, MRPL40, MRPL6, MSB2, MSI3, MSU1, MTG1, MTR2, MUB1, NAP1, NAT2, NBN1, NBP35, NCE103, NDE1, NOP6, NOP8, NTG1, NUP49, OYE2, PAM16, PAM18, PCK1, PCL5,
PDB1, PDE2, PDR16, PDX3, PEP12, PET9, PEX19, PGA48, PGA6, PGI1, PHO4, PHO8, PHO81, PHO87, PIN3, PMA1, PMC1, POR1, POX1, PPG1, PRE10, PRP3, PSP1, PTC1, PTR2,
PUF3, PUP2, PUT1, PUT4, PXA1, QCR2, QCR7, QCR8, QCR9, QDR3, RAD14, RAD16, RAD2, RAD51, RAD54, RAD6, RAD7, RAS2, RAV2, RAX1, RCH1, RDI1, REG1, RGA2, RGS2,
RGT1, RHB1, RIB1, RIB4, RIB5, RIM8, RIP1, RKI1, RPC10, RPL29, RPL37B, RPL39, RPN4, RPN5, RPN8, RPS27A, RPS28B, RPT2, RPT4, RPT6, RRP15, RSN1, RTG1, RUB1, RVS161,
SCL1, SCR1, SCS7, SCT2, SCW4, SDH1, SDH12, SDH2, SDH4, SEC4, SEF1, SEN15, SFC1, SFH5, SFL1, SFT1, SFT2, SGT2, SHA3, SHP1, SIM1, SIS1, SLF1, SLU7, SNF7,
SNQ2, SOD4, SPT5, SRD1, SSC1, STE18, STE2, STE4, STI1, STP1, STP4, STT3, SUI1, SUR2, SWR1, SYG1, TEC1, TES1, TFB3, THG1, THR1, TIM12, TIM17, TIM9, TKL1,
TNA1, TOM22, TOM40, TOS1, TPM2, TPO2, TPO3, TRP1, TYE7, UBC8, UBI4, UBP13, UFE1, UGA3, UGA4, URA1, URA2, URA4, USO5, UTR2, VAM3, VCX1, VMA10, VMA11, VMA22,
VPS2, VPS21, VPS24, VTI1, WSC1, WSC2, YAE1, YDC1, YHB1, YHM2, YNK1, YPS7, YPT1, YPT52, YPT53, ZRT101
